MNXR158791: Steryl-Ester Acylhydrolase

Reaction: Cholesterol-Ester-11-Docose (MNXM1092240) + H2O (WATER) = cetoleic acid (MNXM1371502) + cholesterol (MNXM726122)
Not balanced or not checked.
Compounds:
- Cholesterol-Ester-11-Docose (MNXM1092240; biggM:M01457)
- H2O (WATER; mnx:WATER), H2O, charge 0, SMILES [H]O[H]
- cetoleic acid (MNXM1371502; chebi:32428), C22H42O2, charge 0, SMILES CCCCCCCCCC/C=C\CCCCCCCCCC(=O)O
- cholesterol (MNXM726122; chebi:16113), C27H46O, charge 0, SMILES CC(C)CCC[C@@H](C)[C@H]1CC[C@H]2[C@@H]3CC=C4C[C@@H](O)CC[C@]4(C)[C@H]3CC[C@]12C

The same reaction in each source database:
- BiGG HMR_3714 (Steryl-Ester Acylhydrolase): H+ + Chsterol c + 11Z-Docosenoic Acid = H2O H2O + Cholesterol-Ester-11-Docose
